aminoglycoside 3-N-acetyltransferase VI
KEGG ortholog K19277
Symbol: aac3-VI
EC: 2.3.1.81
